Heldt2002_OrthostaticStress_circpbpk (BioModels MODEL1006230084)

Publication: PMID 11842064

This a model from the article:
Computational modeling of cardiovascular response to orthostatic stress.
Heldt T, Shim EB, Kamm RD, Mark RG. J Appl Physiol 2002 Mar;92(3):1239-54 11842064 ,
Abstract:
The objective of this study is to develop a model of the cardiovascular system capable of simulating the short-term (< or = 5 min) transient and steady-state hemodynamic responses to head-up tilt and lower body negative pressure. The model consists of a closed-loop lumped-parameter representation of the circulation connected to set-point models of the arterial and cardiopulmonary baroreflexes. Model parameters are largely based on literature values. Model verification was performed by comparing the simulation output under baseline conditions and at different levels of orthostatic stress to sets of population-averaged hemodynamic data reported in the literature. On the basis of experimental evidence, we adjusted some model parameters to simulate experimental data. Orthostatic stress simulations are not statistically different from experimental data (two-sided test of significance with Bonferroni adjustment for multiple comparisons). Transient response characteristics of heart rate to tilt also compare well with reported data. A case study is presented on how the model is intended to be used in the future to investigate the effects of post-spaceflight orthostatic intolerance.
This model was taken from the CellML repository and automatically converted to SBML.
The original model was: Heldt T, Shim EB, Kamm RD, Mark RG. (2002) - version=1.0
The original CellML model was created by:
David Cumin
The University of Auckland


Rules and equations
- d(sub_X_LA)/dt = (conc_X_PV * F_LA - conc_X_LA * F_LV) / 1000
- d(V_LA)/dt = (F_LA - F_LV) / 1000
- d(sub_X_LV)/dt = (conc_X_LA * F_LV - conc_X_LV * (F_AO + F_CO)) / 1000
- d(V_LV)/dt = (F_LV - F_AO - F_CO) / 1000
- d(sub_X_AO)/dt = (conc_X_LV * F_AO - conc_X_AO * (F_CR + F_AR)) / 1000
- d(F_AOalways)/dt = (1 / L_AO * (P_LV - P_AO) - R_AO / L_AO * F_AOalways) / 1000
- d(V_AO)/dt = (F_AO - F_AR - F_CR) / 1000
- d(sub_X_CO)/dt = (conc_X_LV * F_CO - conc_X_CO * F_COV) / 1000
- d(V_CO)/dt = (F_CO - F_COV) / 1000
- d(sub_X_CRtissue)/dt = (conc_X_CR - conc_X_CRtissue) * D_CRtissue / 1000
- d(sub_X_CR)/dt = (conc_X_AO * F_CR - conc_X_CR * F_CRV - (conc_X_CR - conc_X_CRtissue) * D_CRtissue) / 1000
- d(V_CR)/dt = (F_CR - F_CRV) / 1000
- d(sub_X_AR)/dt = (conc_X_AO * F_AR - conc_X_AR * (F_SK + F_AD + F_MU + F_GI + F_LI + F_KI + F_OT)) / 1000
- d(V_AR)/dt = (F_AR - F_AD - F_MU - F_GI - F_LI - F_KI - F_OT - F_SK) / 1000
- d(sub_X_AD)/dt = (conc_X_AR * F_AD - conc_X_AD * F_ADV) / 1000
- d(V_AD)/dt = (F_AD - F_ADV) / 1000
- d(sub_X_MU)/dt = (conc_X_AR * F_MU - conc_X_MU * F_MUV) / 1000
- d(V_MU)/dt = (F_MU - F_MUV) / 1000
- d(sub_X_GI)/dt = (conc_X_AR * F_GI - conc_X_GI * F_GIV) / 1000
- d(V_GI)/dt = (F_GI - F_GIV) / 1000
- d(sub_X_LI)/dt = (conc_X_GI * F_GIV + conc_X_AR * F_LI - conc_X_LI * F_LIV + conc_X_LI * metabolism) / 1000
- d(V_LI)/dt = (F_GIV + F_LI - F_LIV) / 1000
- d(sub_X_KI)/dt = (conc_X_AR * F_KI - conc_X_KI * F_KIV) / 1000
- d(V_KI)/dt = (F_KI - F_KIV) / 1000
- d(sub_X_SK)/dt = (conc_X_AR * F_SK - conc_X_SK * F_SKV) / 1000
- d(V_SK)/dt = (F_SK - F_SKV) / 1000
- d(sub_X_OT)/dt = (conc_X_AR * F_OT - conc_X_OT * F_OTV) / 1000
- d(V_OT)/dt = (F_OT - F_OTV) / 1000
- d(sub_X_VE)/dt = (conc_X_SK * F_SKV + conc_X_AD * F_ADV + conc_X_MU * F_MUV + conc_X_LI * F_LIV + conc_X_KI * F_KIV + conc_X_OT * F_OTV - conc_X_VE * F_VEV) / 1000
- d(V_VE)/dt = (F_VE - F_VEV) / 1000
- d(sub_X_VC)/dt = (conc_X_VE * F_VEV + conc_X_CR * F_CRV - conc_X_VC * F_VCV) / 1000
- d(V_VC)/dt = (F_VC - F_VCV) / 1000
- d(sub_X_RA)/dt = (conc_X_VC * F_VCV + conc_X_CO * F_COV - conc_X_RA * F_RV) / 1000
- d(V_RA)/dt = (F_RA - F_RV) / 1000
- d(sub_X_RV)/dt = (conc_X_RA * F_RV - conc_X_RV * F_PA) / 1000
- d(V_RV)/dt = (F_RV - F_PA) / 1000
- d(sub_X_PA)/dt = (conc_X_RV * F_PA - conc_X_PA * F_Pa) / 1000
- d(V_PA)/dt = (F_PA - F_Pa) / 1000
- d(sub_X_Pa)/dt = (conc_X_PA * F_Pa - conc_X_Pa * (F_PC + F_SH)) / 1000
- d(V_Pa)/dt = (F_Pa - F_PC - F_SH) / 1000
- d(sub_X_PC)/dt = (conc_X_Pa * F_PC - conc_X_PC * F_PCV) / 1000
- d(V_PC)/dt = (F_PC - F_PCV) / 1000
- d(sub_X_PV)/dt = (conc_X_PC * F_PCV + conc_X_Pa * F_SH - conc_X_PV * F_LA) / 1000
- d(V_PV)/dt = (F_PV - F_LA) / 1000
- hrf = HR / 0.06
- beattime_LATiming = (time_Circ_Environment - floor(time_Circ_Environment / hrf) * hrf) / 1000
- Ts_LAElastanceFunction = TsK_LAElastanceFunction * sqrt(hrf / 1000)
- E_LA = {Edia_LAElastanceFunction + (Esys_LAElastanceFunction - Edia_LAElastanceFunction) * (1 - cos(pi * beattime_LATiming / Ts_LAElastanceFunction)) / 2 if beattime_LATiming >= 0 and beattime_LATiming <= Ts_LAElastanceFunction; Edia_LAElastanceFunction + (Esys_LAElastanceFunction - Edia_LAElastanceFunction) * (1 + cos(2 * pi * (beattime_LATiming - Ts_LAElastanceFunction) / Ts_LAElastanceFunction)) / 2 if beattime_LATiming < 1.5 * Ts_LAElastanceFunction and beattime_LATiming >= Ts_LAElastanceFunction; otherwise Edia_LAElastanceFunction}
- conc_X_LA = sub_X_LA / V_LA
- P_LA = E_LA * (V_LA - V_LA_0) + P_LA_ext
- beattime_LVTiming = (time_Circ_Environment - floor(time_Circ_Environment / hrf) * hrf) / 1000 - PRint
- Ts_LVElastanceFunction = TsK_LVElastanceFunction * sqrt(hrf / 1000)
- E_LV = {Edia_LVElastanceFunction + (Esys_LVElastanceFunction - Edia_LVElastanceFunction) * (1 - cos(pi * beattime_LVTiming / Ts_LVElastanceFunction)) / 2 if beattime_LVTiming >= 0 and beattime_LVTiming <= Ts_LVElastanceFunction; Edia_LVElastanceFunction + (Esys_LVElastanceFunction - Edia_LVElastanceFunction) * (1 + cos(2 * pi * (beattime_LVTiming - Ts_LVElastanceFunction) / Ts_LVElastanceFunction)) / 2 if beattime_LVTiming < 1.5 * Ts_LVElastanceFunction and beattime_LVTiming >= Ts_LVElastanceFunction; otherwise Edia_LVElastanceFunction}
- fiber_stress = P_LV * (1 + 3 * V_LV / 200)
- conc_X_LV = sub_X_LV / V_LV
- P_LV = E_LV * (V_LV - V_LV_0) + pLVPext
- F_LV = {(P_LA - P_LV) / R_LV if P_LA > P_LV; otherwise 0}
- conc_X_AO = sub_X_AO / V_AO
- F_AO = {F_AOalways if P_LV > P_AO; otherwise 0}
- P_AO = 1 / C_AO * (V_AO - V_AO_0)
- conc_X_CO = sub_X_CO / V_CO
- P_CO = 1 / C_CO * (V_CO - V_CO_0)
- F_CO = {(P_LV - P_CO) / R_CO if P_LV > P_CO; otherwise 0}
- conc_X_CRtissue = sub_X_CRtissue / V_CRtissue
- conc_X_CR = sub_X_CR / V_CR
- P_CR = 1 / C_CR * (V_CR - V_CR_0)
- F_CR = (P_AO - P_CR) / R_CR
- F_CRV = (P_CR - P_VC) / R_CRV
- conc_X_AR = sub_X_AR / V_AR
- P_AR = 1 / C_AR * (V_AR - V_AR_0)
- F_AR = (P_AO - P_AR) / R_AR
- conc_X_AD = sub_X_AD / V_AD
- F_ADV = (P_AD - P_VE) / R_ADV
- P_AD = 1 / C_AD * (V_AD - V_AD_0)
- F_AD = (P_AR - P_AD) / R_AD
- conc_X_MU = sub_X_MU / V_MU
- F_MUV = (P_MU - P_VE) / R_MUV
- P_MU = 1 / C_MU * (V_MU - V_MU_0)
- F_MU = (P_AR - P_MU) / R_MU
- conc_X_GI = sub_X_GI / V_GI
- F_GIV = (P_GI - P_LI) / R_GIV
- P_GI = 1 / C_GI * (V_GI - V_GI_0)
- F_GI = (P_AR - P_GI) / R_GI
- conc_X_LI = sub_X_LI / V_LI
- F_LIV = (P_LI - P_VE) / R_LIV
- P_LI = 1 / C_LI * (V_LI - V_LI_0)
- F_LI = (P_AR - P_LI) / R_LI
- conc_X_KI = sub_X_KI / V_KI
- F_KIV = (P_KI - P_VE) / R_KIV
- P_KI = 1 / C_KI * (V_KI - V_KI_0)
- F_KI = (P_AR - P_KI) / R_KI
- conc_X_SK = sub_X_SK / V_SK
- F_SKV = (P_SK - P_VE) / R_SKV
- P_SK = 1 / C_SK * (V_SK - V_SK_0)
- F_SK = (P_AR - P_SK) / R_SK
- conc_X_OT = sub_X_OT / V_OT
- F_OTV = (P_OT - P_VE) / R_OTV
- P_OT = 1 / C_OT * (V_OT - V_OT_0)
- F_OT = (P_AR - P_OT) / R_OT
- conc_X_VE = sub_X_VE / V_VE
- F_VE = F_SKV + F_ADV + F_MUV + F_LIV + F_KIV + F_OTV
- P_VE = 1 / C_VE * (V_VE - V_VE_0)
- F_VEV = (P_VE - P_VC) / R_VEV
- conc_X_VC = sub_X_VC / V_VC
- F_VC = F_CRV + F_VEV
- F_VCV = (P_VC - P_RA) / R_VCV
- P_VC = 1 / C_VC * (V_VC - V_VC_0)
- beattime_RATiming = (time_Circ_Environment - floor(time_Circ_Environment / hrf) * hrf) / 1000
- Ts_RAElastanceFunction = TsK_RAElastanceFunction * sqrt(hrf / 1000)
- E_RA = {Edia_RAElastanceFunction + (Esys_RAElastanceFunction - Edia_RAElastanceFunction) * (1 - cos(pi * beattime_RATiming / Ts_RAElastanceFunction)) / 2 if beattime_RATiming >= 0 and beattime_RATiming <= Ts_RAElastanceFunction; Edia_RAElastanceFunction + (Esys_RAElastanceFunction - Edia_RAElastanceFunction) * (1 + cos(2 * pi * (beattime_RATiming - Ts_RAElastanceFunction) / Ts_RAElastanceFunction)) / 2 if beattime_RATiming < 1.5 * Ts_RAElastanceFunction and beattime_RATiming >= Ts_RAElastanceFunction; otherwise Edia_RAElastanceFunction}
- conc_X_RA = sub_X_RA / V_RA
- P_RA = E_RA * (V_RA - V_RA_0) + P_RA_ext
- F_RA = F_VCV + F_COV
- F_COV = (P_CO - P_RA) / R_COV
- beattime_RVTiming = (time_Circ_Environment - floor(time_Circ_Environment / hrf) * hrf) / 1000 - PRinterval
- Ts_RVElastanceFunction = TsK_RVElastanceFunction * sqrt(hrf / 1000)
- E_RV = {Edia_RVElastanceFunction + (Esys_RVElastanceFunction - Edia_RVElastanceFunction) * (1 - cos(pi * beattime_RVTiming / Ts_RVElastanceFunction)) / 2 if beattime_RVTiming >= 0 and beattime_RVTiming <= Ts_RVElastanceFunction; Edia_RVElastanceFunction + (Esys_RVElastanceFunction - Edia_RVElastanceFunction) * (1 + cos(2 * pi * (beattime_RVTiming - Ts_RVElastanceFunction) / Ts_RVElastanceFunction)) / 2 if beattime_RVTiming < 1.5 * Ts_RVElastanceFunction and beattime_RVTiming >= Ts_RVElastanceFunction; otherwise Edia_RVElastanceFunction}
- conc_X_RV = sub_X_RV / V_RV
- P_RV = E_RV * (V_RV - V_RV_0) + P_RV_ext
- F_RV = {(P_RA - P_RV) / R_RV if P_RA > P_RV; otherwise 0}
- conc_X_PA = sub_X_PA / V_PA
- F_PA = {(P_RV - P_PA) / R_PA if P_RV > P_PA; otherwise 0}
- P_PA = 1 / C_PA * (V_PA - V_PA_0)
- conc_X_Pa = sub_X_Pa / V_Pa
- P_Pa = 1 / C_Pa * (V_Pa - V_Pa_0)
- F_Pa = (P_PA - P_Pa) / R_Pa
- F_SH = (P_Pa - P_PC) / R_SH
- conc_X_PC = sub_X_PC / V_PC
- P_PC = 1 / C_PC * (V_PC - V_PC_0)
- F_PC = (P_Pa - P_PC) / R_PC
- F_PCV = (P_PC - P_PV) / R_PCV
- conc_X_PV = sub_X_PV / V_PV
- F_PV = F_PCV + F_SH
- P_PV = 1 / C_PV * (V_PV - V_PV_0)
- F_LA = (P_PV - P_LA) / R_LA

Parameters
time_Circ_Environment (time); HR = 77; Esys_LAElastanceFunction (Esys) = 0.145; Edia_LAElastanceFunction (Edia) = 0.131; TsK_LAElastanceFunction (TsK) = 0.2; P_LA_ext = 0; V_LA = 144.039; V_LA_0 = 15; R_LA = 0.01; sub_X_LA = 0; PRint = 0.12; Esys_LVElastanceFunction (Esys) = 5.6
Edia_LVElastanceFunction (Edia) = 0.19; TsK_LVElastanceFunction (TsK) = 0.35; pLVPext = 0; V_LV = 118.753; V_LV_0 = 30; R_LV = 0.001; sub_X_LV = 0; C_AO = 1.2; L_AO = 5e-05; R_AO = 0.01; V_AO_0 = 200; V_AO = 302.715
F_AOalways = -6898.98; sub_X_AO = 0; R_CO = 1; R_COV = 0.2; V_CO_0 = 10; C_CO = 0.1; V_CO = 11.4012; sub_X_CO = 0; R_CR = 5; R_CRV = 0.02; V_CR_0 = 10; C_CR = 1
V_CR = 27.2148; sub_X_CR = 0; D_CRtissue = 1; V_CRtissue = 1; sub_X_CRtissue = 0; R_AR = 1.5; C_AR = 0.5; V_AR_0 = 370; V_AR = 383.557; sub_X_AR = 0; C_AD = 1.81; R_AD = 1
R_ADV = 0.33; V_AD_0 = 75; V_AD = 111.639; sub_X_AD = 0; C_MU = 1.81; R_MU = 1; R_MUV = 0.33; V_MU_0 = 75; V_MU = 111.639; sub_X_MU = 0; C_GI = 1.81; R_GI = 1
R_GIV = 0.33; V_GI_0 = 75; V_GI = 111.639; sub_X_GI = 0; C_LI = 1.81; R_LI = 1; R_LIV = 0.33; V_LI_0 = 75; V_LI = 111.639; sub_X_LI = 0; metabolism = 0; C_KI = 1.81
R_KI = 1; V_KI_0 = 75; R_KIV = 0.33; V_KI = 111.639; sub_X_KI = 0; C_SK = 1.81; R_SK = 1; R_SKV = 0.33; V_SK_0 = 75; V_SK = 111.639; sub_X_SK = 0; C_OT = 1.81
R_OT = 1; R_OTV = 0.33; V_OT_0 = 75; V_OT = 111.639; sub_X_OT = 0; R_VEV = 0.0223; V_VE = 833.292; C_VE = 13.24; V_VE_0 = 596; sub_X_VE = 5; R_VCV = 0.0267; V_VC = 1849.94
V_VC_0 = 600; C_VC = 73.88; sub_X_VC = 0; Esys_RAElastanceFunction (Esys) = 0.11; Edia_RAElastanceFunction (Edia) = 0.099; TsK_RAElastanceFunction (TsK) = 0.2; P_RA_ext = 0; V_RA = 152.151; V_RA_0 = 15; sub_X_RA = 0; PRinterval = 0.12; Esys_RVElastanceFunction (Esys) = 0.67
Edia_RVElastanceFunction (Edia) = 0.104; TsK_RVElastanceFunction (TsK) = 0.35; P_RV_ext = 0; V_RV = 154.338; V_RV_0 = 25; R_RV = 0.002; sub_X_RV = 0; R_PA = 0.0227; C_PA = 2.222; V_PA_0 = 50; V_PA = 112.059; sub_X_PA = 0
V_Pa = 66.9911; C_Pa = 1.481; R_Pa = 0.053; V_Pa_0 = 30; sub_X_Pa = 0; R_SH = 2; C_PC = 1.778; R_PC = 0.0379; R_PCV = 0.0379; V_PC_0 = 53; V_PC = 91.7784; sub_X_PC = 0
C_PV = 5; V_PV_0 = 150; V_PV = 239.259; sub_X_PV = 0